3-methyl-delta1-pyrroline-5-carboxylic acid (cpd32023) in ModelSEED biochemistry

formula C6H8NO2, charge -1, mass 126.135; SMILES C[C@H]1C=N[C@H](C(=O)[O-])C1; InChIKey GSYWFASSLUGNSS-UHNVWZDZSA-M

Synonyms: 3-methyl-pyrroline-5-carboxylate; 3-methyl-pyrroline-5-carboxylic acid

MetaCyc CPD-17725

Formed in:
- 2-amino-5,5-dihydroxy-4-methyl-pentanoic acid => 2 H2O + H+ + 3-methyl-delta1-pyrroline-5-carboxylic acid (rxn40886)
Consumed in:
- NADH + 2 H+ + 3-methyl-delta1-pyrroline-5-carboxylic acid => NAD + 4-methyl-proline (rxn47350)